Organism: Salmonella heidelberg (strain SL476)

Sub-pathway: N-acetyl-alpha-D-glucosamine 1-phosphate from alpha-D-glucosamine 6-phosphate (route II)
Step 2 of 2: Bifunctional protein GlmU, gene glmU (SeHA_C4193), UniProt B4TAW9, EC 2.7.7.23, 2.3.1.157
  alpha-D-glucosamine 1-phosphate + acetyl-CoA = N-acetyl-alpha-D-glucosamine 1-phosphate + CoA + H(+) [RHEA:13725]
  N-acetyl-alpha-D-glucosamine 1-phosphate + UTP + H(+) = UDP-N-acetyl-alpha-D-glucosamine + diphosphate [RHEA:13509]
  Cofactors: Mg(2+)
  Location: Cytoplasm
  Function: Catalyzes the last two sequential reactions in the de novo biosynthetic pathway for UDP-N-acetylglucosamine (UDP-GlcNAc). The C-terminal domain catalyzes the transfer of acetyl group from acetyl coenzyme A to glucosamine-1-phosphate (GlcN-1-P) to produce N-acetylglucosamine-1-phosphate (GlcNAc-1-P), which is converted into UDP-GlcNAc by the transfer of uridine 5-monophosphate (from uridine 5-triphosphate), a reaction catalyzed by the N-terminal domain.
  Evidence for the pathway: by sequence model

Sub-pathway: UDP-N-acetyl-alpha-D-glucosamine from N-acetyl-alpha-D-glucosamine 1-phosphate
Step 1 of 1: Bifunctional protein GlmU, gene glmU (SeHA_C4193), UniProt B4TAW9, EC 2.7.7.23, 2.3.1.157
  alpha-D-glucosamine 1-phosphate + acetyl-CoA = N-acetyl-alpha-D-glucosamine 1-phosphate + CoA + H(+) [RHEA:13725]
  N-acetyl-alpha-D-glucosamine 1-phosphate + UTP + H(+) = UDP-N-acetyl-alpha-D-glucosamine + diphosphate [RHEA:13509]
  Cofactors: Mg(2+)
  Location: Cytoplasm
  Function: Catalyzes the last two sequential reactions in the de novo biosynthetic pathway for UDP-N-acetylglucosamine (UDP-GlcNAc). The C-terminal domain catalyzes the transfer of acetyl group from acetyl coenzyme A to glucosamine-1-phosphate (GlcN-1-P) to produce N-acetylglucosamine-1-phosphate (GlcNAc-1-P), which is converted into UDP-GlcNAc by the transfer of uridine 5-monophosphate (from uridine 5-triphosphate), a reaction catalyzed by the N-terminal domain.
  Evidence for the pathway: by sequence model

Pathway: UDP-N-acetyl-alpha-D-glucosamine biosynthesis (nucleotide-sugar biosynthesis) in Salmonella heidelberg (strain SL476).
